Organism: Homo sapiens

Complexes listed under this subunit:
- [this subunit] x2 [PDB; PDB:1mgs, PDB:1msh, PDB:1rod, PDB:1msg]

Subunit: CXCL1